Csrnp1: innate immunity interactions
Curated in InnateDB. Organism: Mus musculus.

Stat4 interacts with Csrnp1 (transcriptional regulation; Csrnp1 dna). chromatin immunoprecipitation array, CD4-positive helper T cell, PMID 19710469